Variant: NEFL mutation
KEGG variant 4747v1, Homo sapiens
Type: Loss of function
Gene: NEFL  neurofilament light chain

[Variations]
* mutations; OmimVar: 162280

[Networks]
* Cytoskeleton in neurons (nt06541)

[Diseases]
* Charcot-Marie-Tooth disease (H00264)

[References]
* Stone EJ et al. A review and analysis of the clinical literature on Charcot-Marie-Tooth disease caused by mutations in neurofilament protein L. Cytoskeleton (Hoboken) 78:97-110 (2021) doi:10.1002/cm.21676
